NODAL: pathway-derived functional interactions
Reactome functional interaction network. Organism: Homo sapiens.

NODAL acts on [catalysis] SMAD2, SMAD3.
NODAL is acted on by [catalysis] FURIN, PCSK6.
NODAL is acted on by [expression control] TCF7L2.
NODAL is functionally linked, without direction, to [same complex, shared input] ACVR1B, ACVR1C, ACVR2A, ACVR2B, CFC1, CRIPTO.
NODAL is functionally linked, without direction, to [same complex] GDF1.
NODAL is inhibited by (-) [inhibition, same complex, shared input] CER1, LEFTY1, LEFTY2.